MIR188 (Homo sapiens): relations recorded in Comparative Toxicogenomics Database

MIR188 is affected by 2,3,7,8-tetrachlorodibenzodioxine [PMID 30096437]; Resveratrol [PMID 23557933]; acrolein [PMID 24812010]; decabromodiphenyl ether [PMID 26252056]; hydrogen peroxide [PMID 26339600]; paracetamol [PMID 28545106]; paraquat [PMID 28619522].